Cataract
Organism: Homo sapiens
Source: DisGeNet, disease

Members (156):
- ABHD12, ADAMTS10, ADAMTSL4, AGK, AGPS, AKR1B1, AKR1E2, ALDH18A1, ALDH3A1, ATM, ATP2B1, B3GALNT2, B3GLCT, B4GAT1, BCOR, BEST1, BFSP1, BFSP2, BUB1B, CAPN15, CBS, CDKN2A, CHMP4B, COL11A1, COL18A1, COL2A1, COL4A1, CRPPA, CRYAA, CRYAB, CRYBA1, CRYBA4, CRYBB1, CRYBB2, CRYBB3, CRYGA, CRYGB, CRYGC, CRYGD, CRYGS, CTDP1, CYP27A1, CYP51A1, DAG1, DHCR7, EED, EPHA2, ERCC2, ERCC3, ERCC6
- ERCC8, ESCO2, EYA1, FBN1, FKRP, FKTN, FLNB, FOXC1, FOXE3, FTL, FYCO1, FZD4, GALK1, GALT, GCNT2, GFER, GJA1, GJA3, GJA8, GJC3, GJE1, GMPPB, GNPAT, HCCS, HMX1, HSF4, HTRA2, HYCC1, INPP5K, JAM3, LARGE1, LCAT, LCT, LIM2, LMX1B, LRP5, LTBP2, LTBP3, MAF, MAFIP, MAN2A1, MAN2B1, MFSD6L, MIP, MIPEP, MSMO1, MYH9, NDP, NDRG2, NECTIN3
- NF2, NHS, OCRL, OPA3, OTX2, P3H2, PAX6, PEX1, PEX10, PEX11B, PEX12, PEX13, PEX14, PEX16, PEX19, PEX26, PEX3, PEX5, PEX5L, PEX6, PEX7, PITX2, PITX3, POMGNT1, POMGNT2, POMK, POMT1, POMT2, PRX, PTCH1, PXDN, RAB18, RAB3GAP1, RAB3GAP2, RECQL4, RNLS, SC5D, SEC23A, SIL1, SIPA1L3, SIX3, SIX5, SIX6, SLC16A12, SLC2A1, SLC33A1, SLC4A4, SOX2, SRD5A3, SREBF2
- TDRD7, TFAP2A, TMEM70, VIM, VSX2, WRN